Emilin1 (MGI:MGI:1926189)
Organism: Mus musculus
Type: Gene Ontology causal activity model

Annotated activities:
- Emilin1 has extracellular matrix constituent conferring elasticity [mutant phenotype: PMID 14701737]
- Emilin1 has identical protein binding [direct assay: PMID 14701737]
- Emilin1 acts causally upstream of or within positive regulation of cell-substrate adhesion [direct assay: PMID 18757743]
- Emilin1 acts causally upstream of or within extracellular matrix organization [direct assay: PMID 18757743]
Other statements:
- Emilin1 (located in extracellular matrix) [direct assay: PMID 14701737]